# Mirtazapine H1-Antihistamine Action (SMP0062885, PW063842)

Organism: Homo sapiens
Category: Metabolite Pathway / Drug Action

## Description
Mirtazapine is a tetracyclic H1-antihistamine. H1-antihistamines interfere with the agonist action of histamine at the H1 receptor and are administered to attenuate inflammatory process in order to treat conditions such as allergic rhinitis, allergic conjunctivitis, and urticaria. Reducing the activity of the NF-κB immune response transcription factor through the phospholipase C and the phosphatidylinositol (PIP2) signalling pathways also decreases antigen presentation and the expression of pro-inflammatory cytokines, cell adhesion molecules, and chemotactic factors. Furthermore, lowering calcium ion concentration leads to increased mast cell stability which reduces further histamine release. First-generation antihistamines readily cross the blood-brain barrier and cause sedation and other adverse central nervous system (CNS) effects (e.g. nervousness and insomnia). Second-generation antihistamines are more selective for H1-receptors of the peripheral nervous system (PNS) and do not cross the blood-brain barrier. Consequently, these newer drugs elicit fewer adverse drug reactions.

## Proteins
Gβ (GNB1, P62873); Protein kinase C beta type (PRKCB, P05771); Inositol 1,4,5-trisphosphate receptor type 1 (ITPR1, Q14643); Guanine nucleotide-binding protein G(q) subunit alpha (GNAQ, P50148); 1-phosphatidylinositol 4,5-bisphosphate phosphodiesterase beta-1 (PLCB1, Q9NQ66); Gγ (GNG2, P59768); Nuclear factor NF-kappa-B p105 subunit (NFKB1, P19838); Histamine H1 receptor (HRH1, P35367)

## Metabolites
1,2-diacyl-sn-glycerol; Calcium; Guanosine diphosphate; Guanosine triphosphate; Histamine; Inositol 1,4,5-trisphosphate; Mirtazapine; Water; phosphatidylinositol 4,5-bisphosphate

## Reactions and transport
1. Transport: Calcium [Endoplasmic Reticulum] => Calcium [Cytoplasm]; transporter: Inositol 1,4,5-trisphosphate receptor type 1 (ITPR1)
2. Histamine H1 receptor (Homo sapiens)_Gαq (Homo sapiens)_Guanosine diphosphate_Gβγ (Homo sapiens) (HRH1, GNAQ, GNB1, GNG2) => Histamine_Histamine H1 receptor (Homo sapiens) (HRH1) + Guanosine triphosphate_Gαq (Homo sapiens) (GNAQ) + Gβγ (GNB1, GNG2); in Cell Membrane
3. Water + phosphatidylinositol 4,5-bisphosphate => 1,2-diacyl-sn-glycerol + Inositol 1,4,5-trisphosphate; catalyst: 1-phosphatidylinositol 4,5-bisphosphate phosphodiesterase beta-1 (PLCB1); in Cell Membrane

## Regulation
[Guanosine triphosphate:Gαq] activates (+) Phospholipase C, beta 1
Histamine activates (+) [Histamine H1 receptor:Gαq:Guanosine diphosphate:Gβγ]
1,2-Diacyl-sn-glycerol activates (+) protein kinase C beta
Inositol 1,4,5-trisphosphate activates (+) Inositol 1,4,5-trisphosphate receptor type 1 (ITPR1)
protein kinase C beta activates (+) Nuclear factor NF-kappa-B p105 subunit (NFKB1)
Calcium activates (+) protein kinase C beta
Mirtazapine inhibits (-) [Histamine:Histamine H1 receptor]

## Linked pathways
Mast Cells Release Histamine via Histamine

## References
PMID 22035879, PMID 7913608, PMID 2174351, PMID 11118617, PMID 10760467, PMID 9628581, PMID 27108799, PMID 3095147, PMID 16710414, PMID 10833460, PMID 17974005